Candidate Homo sapiens genes, from OCR of the figure and alias matching: ATP8A2, AGER, MOK, HMGB1, TP53, TP63, TP73, TLR2, NOS1, EIF2AK3, TLR4, NFKB1, TGFBI, CSAD, NLRP3, IL13

Caption: Blood induced neurotoxicity. Schematic illustration of blood and DAMPs induced neurotoxicity. OxyHb leads to phosphorylation of ERK that increases the pro-apoptotic p53 through the up-regulation of c-Myc. Other effects of OxyHb, such as increased PC-PLC mediating the NF-κB signaling pathway and scavenging of NO and destruction of nNOS expressing neurons, contribute to neuronal injury and vasoconstriction of blood vessels after SAH. DAMPs, including ATP and HMGB1, interact with TLR2, TLR4, and RAGE that activate the NF-κB and the MAPK pathways resulting in neuroinflammation, development of ROS, and neuronal death. HMGB1 is released due to CSD, passively from necrotic cells and actively from cortical neurons through the stimulation of P2X7R receptors. Activation of P2X7R receptors by ATP released from Pannexin-1 leads to the activation of NALP3 and caspase-1, contributing to the development of neuroinflammation. The iron storage protein ferritin binds most non-heme iron as Fe3+ ions. This iron deposition contributes to oxidative stress and neuronal death after SAH
Paper: The blood–brain barrier and the neurovascular unit in subarachnoid hemorrhage: molecular events and potential treatments. Peter Solár, et al. Fluids Barriers CNS. 2022;19:29. PMC8996682, F10
Pathway figure: Blood–brain barrier and the neurovascular unit in subarachnoid hemorrhage: molecular events and potential treatments
